Pathway: biotin biosynthesis
Organism: Idiomarina loihiensis (strain ATCC BAA-735 / DSM 15497 / L2-TR)

Class: Cofactor biosynthesis

Member: Pimeloyl-[acyl-carrier protein] methyl ester esterase, gene bioH (IL0246), UniProt Q5QZC0, EC 3.1.1.85
  6-carboxyhexanoyl-[ACP] methyl ester + H2O = 6-carboxyhexanoyl-[ACP] + methanol + H(+) [RHEA:42700]
  Location: Cytoplasm
  Evidence for the pathway: by sequence model

Sub-pathway: biotin from 7,8-diaminononanoate
Step 1 of 2: ATP-dependent dethiobiotin synthetase BioD, gene bioD (IL1321), UniProt Q5QZ19, EC 6.3.3.3
  (7R,8S)-7,8-diammoniononanoate + CO2 + ATP = (4R,5S)-dethiobiotin + ADP + phosphate + 3 H(+) [RHEA:15805]
  Cofactors: Mg(2+)
  Location: Cytoplasm
  Evidence for the pathway: by sequence model
Step 2 of 2: Biotin synthase, gene bioB (IL1324), UniProt Q5QZ16, EC 2.8.1.6
  (4R,5S)-dethiobiotin + (sulfur carrier)-SH + 2 reduced [2Fe-2S]-[ferredoxin] + 2 S-adenosyl-L-methionine = (sulfur carrier)-H + biotin + 2 5'-deoxyadenosine + 2 L-methionine + 2 oxidized [2Fe-2S]-[ferredoxin] [RHEA:22060]
  Cofactors: [4Fe-4S] cluster, [2Fe-2S] cluster
  Evidence for the pathway: by sequence model
